# isoeugenol:oxygen 7,8-oxidoreductase (bond-cleaving)
KEGG reaction R12302

Equation:
Isoeugenol + Oxygen <=> 4-Hydroxy-3-methoxy-benzaldehyde + Acetaldehyde

Compounds:
- Oxygen (C00007, O2)
- Acetaldehyde (C00084, C2H4O)
- 4-Hydroxy-3-methoxy-benzaldehyde (C00755, C8H8O3)
- Isoeugenol (C10469, C10H12O2)

Substrate-product pairs:
- 4-Hydroxy-3-methoxy-benzaldehyde / Isoeugenol (RC00924)

Enzymes:
- isoeugenol monooxygenase (EC 1.13.11.88)
